A compound

Properties
Formula: C18H19NO5
Exact mass: 329.1263
Mol weight: 329.35

Name of this compound: 3-O-Acetylhamayne
KEGG compound C12165

Cross-references
PubChem: 14312
ChEBI: 31120
KNApSAcK: C00024354 C00024355
J-GLOBAL: J688.391E
